MNXR157526: Glycine-cleavage complex

Reaction: S-Aminomethyldihydrolipoylprotein (gcvH) + CO2 = GcvH N6-(lipoyl)lysine + glycine
Not balanced or not checked.

The same reaction in each source database:
- BiGG GCCa_1 (Glycine-cleavage complex): CO2 CO2 + S-Aminomethyldihydrolipoylprotein (gcvH) = Glycine + H+ + GcvH N6-(lipoyl)lysine
